Budding Yeast Cell Cycle (SBML model, repository sybila/biodivine-boolean-models)

Publication: PMID 23049686

It has been suggested that irreducible sets of states in Probabilistic Boolean Networks correspond to cellular phenotype. In this study, we identify such sets of states for each phase of the budding yeast cell cycle. We find that these “ergodic sets” underly the cyclin activity levels during each phase of the cell cycle. Our results compare to the observations made in several laboratory experiments as well as the results of differential equation models. Dynamical studies of this model: (i) indicate that under stochastic external signals the continuous oscillating waves of cyclin activity and the opposing waves of CKIs emerge from the logic of a Boolean-based regulatory network without the need for specific biochemical/kinetic parameters; (ii) suggest that the yeast cell cycle network is robust to the varying behavior of cell size (e.g., cell division under nitrogen deprived conditions); (iii) suggest the irreversibility of the Start signal is a function of logic of the G1 regulon, and changing the structure of the regulatory network can render start reversible.

Compartments: extracellular; cytosol

Species
- BuddingCP [extracellular]: symbol S_5; fixed. Represents the Budding Checkpoint [1].
- Start [extracellular]: symbol S_9; fixed. Represents the Start Checkpoint [1].
- SpindleCP [extracellular]: symbol S_17; fixed. Represents the Spindle Checkpoint [1].
- Size [extracellular]: symbol S_19; fixed. Represents the Cell Size Signal [1].
- Cln2 [cytosol]: symbol S_1; initial 0; levels 0-1. Cln2p [Saccharomyces cerevisiae S288c]
- Swi5 [cytosol]: symbol S_2; initial 0; levels 0-1. Transcriptional factor SWI5 (Saccharomyces cerevisiae) UniProt ID: P08153
- Sic1 [cytosol]: symbol S_3; initial 0; levels 0-1. Protein SIC1 (Saccharomyces cerevisiae) UniProt ID: P38634
- Clb2 [cytosol]: symbol S_4; initial 0; levels 0-1. Clb2p [Saccharomyces cerevisiae S288c]
- Clb5 [cytosol]: symbol S_6; initial 0; levels 0-1. S-phase entry cyclin-5 (Saccharomyces cerevisiae) UniProt ID: P30283
- MEN [cytosol]: symbol S_7; initial 0; levels 0-1. This node represents the MEN (miototic exit network) [1]. A mitotic pathway [2]
- FEAR [cytosol]: symbol S_8; initial 0; levels 0-1. This node represents the FEAR Network [1]. Cdc fourteen early anaphase release-- a mitotic pathway (from Budding Yeast Cell Cycle 2009) [2]
- Cdc20 [cytosol]: symbol S_10; initial 0; levels 0-1. APC/C activator protein CDC20 (Saccharomyces cerevisiae)
- Yhp1 [cytosol]: symbol S_11; initial 0; levels 0-1. Homeobox protein Yhp1p [
- Cdc14 [cytosol]: symbol S_12; initial 0; levels 0-1. Tyrosine-protein phosphatase CDC14 (Saccharomyces cerevisiae) UniProt ID: Q00684
- Cln3 [cytosol]: symbol S_13; initial 0; levels 0-1. G1/S-specific cyclin CLN3 (Saccharomyces cerevisiae)
- Whi5 [cytosol]: symbol S_14; initial 0; levels 0-1. Whi5p [Saccharomyces cerevisiae S288c]
- Swe1 [cytosol]: symbol S_15; initial 0; levels 0-1. Swe1p [Saccharomyces cerevisiae S288c]
- SFF [cytosol]: symbol S_16; initial 0; levels 0-1. Represents the yeast cell cycle transcription factor: Swi Five Factor [1]. Transcript factor complex including: Fkh2 and Ndd1 [2] Nuclear division defective protein 1 Uniprot AccessionID: Q08887 Fork head protein homolog 2 UniProt AccessionID: P4
- SMBF [cytosol]: symbol S_18; initial 0; levels 0-1. The positive feedback loop that exists between Cln2 and SBFo is here termed SMBF [1].
- Cdh1 [cytosol]: symbol S_20; initial 0; levels 0-1. PC/C activator protein CDH1 (Saccharomyces cerevisiae) UniProt ID: P53197

Logical rules
- Cln2 [cytosol]: level 1 if S_18 = 1 and S_9 = 1; otherwise 0
   inputs: SMBF [cytosol] (activates), Start [extracellular] (activates)
   SMBF and START are both required to activate Cln 2 [1,2,3,4].
- Swi5 [cytosol]: level 1 if S_12 = 1 and S_16 = 1 and not (S_2 = 1) and not (S_4 = 1); otherwise 0
   inputs: SFF [cytosol] (activates), Swi5 [cytosol] (inhibits), Cdc14 [cytosol] (activates), Clb2 [cytosol] (inhibits)
   Cdc14 and SFF are required for activation of Swi5. This activation can only occur when Swi5 is inactive. Clb2 is an inhibitor of Swi5 and is dominant over the activators [1,2,3,4].
- Sic1 [cytosol]: level 1 if S_2 = 1 and not (S_6 = 1 and not (S_12 = 1) or S_4 = 1 and not (S_12 = 1) or S_1 = 1 and not (S_12 = 1)) or S_3 = 1 and not (S_6 = 1 and not (S_12 = 1) or S_4 = 1 and not (S_12 = 1) or S_1 = 1 and not (S_12 = 1)) or not (S_2 = 1 or S_6 = 1 or S_12 = 1 or S_4 = 1 or S_1 = 1 or S_3 = 1); otherwise 0
   inputs: Swi5 [cytosol] (activates), Clb5 [cytosol] (inhibits), Cdc14 [cytosol] (regulates), Clb2 [cytosol] (inhibits), Cln2 [cytosol] (inhibits), Sic1 [cytosol] (activates)
   Sic1 is independently activated by itself and by Swi5. Cln2, Clb5, and Clb2 are all inhibitors of Sic1and are dominant over all activators. However, presence of Cdc14 stops the activity of the inhibitors [1].
- Clb2 [cytosol]: level 1 if S_16 = 1 and not (S_20 = 1 and S_10 = 1 or S_10 = 1 and S_20 = 1 or S_15 = 1) or not (S_15 = 1 or S_16 = 1 or S_20 = 1 or S_10 = 1 or S_3 = 1); otherwise 0
   inputs: Swe1 [cytosol] (inhibits), SFF [cytosol] (activates), Cdh1 [cytosol] (dual effect), Cdc20 [cytosol] (dual effect), Sic1 [cytosol] (inhibits)
   SFF activates Clb2. Swe1 and the joint action of Cdc20 and Cdh1 deactivate Clb2 and are dominant over the activity of SFF. Sic1 deactivates Clb2, but is not dominant over SFF [1].
- Clb5 [cytosol]: level 1 if S_18 = 1 and not (S_3 = 1 or S_10 = 1); otherwise 0
   inputs: SMBF [cytosol] (activates), Cdc20 [cytosol] (inhibits), Sic1 [cytosol] (inhibits)
   SMBF is an activator of Clb5. Sic1 and Cdc20 are independent inhibitors of Clb 5 and are dominant over SMBF [1] .
- MEN [cytosol]: level 1 if S_8 = 1 and S_4 = 1; otherwise 0
   inputs: FEAR [cytosol] (activates), Clb2 [cytosol] (activates)
   FEAR activates MEN in the presence of Clb2 [1,2,3,4].
- FEAR [cytosol]: level 1 if S_10 = 1; otherwise 0
   inputs: Cdc20 [cytosol] (activates)
   Cdc20 activates the FEAR network [1,2].
- Cdc20 [cytosol]: level 1 if S_17 = 1 and S_4 = 1 and S_16 = 1; otherwise 0
   inputs: SFF [cytosol] (activates), Clb2 [cytosol] (activates), SpindleCP [extracellular] (activates)
   SpindleCP activates Cdc20 when SFF and Clb2 are also active [1,2,3].
- Yhp1 [cytosol]: level 1 if S_18 = 1; otherwise 0
   inputs: SMBF [cytosol] (activates)
   SMBF is a positive regulator of Yhp1 [1,2,3,4].
- Cdc14 [cytosol]: level 1 if S_7 = 1 and S_8 = 1; otherwise 0
   inputs: MEN [cytosol] (activates), FEAR [cytosol] (activates)
   MEN activates Cdc14 when FEAR is also active [1,2,3].
- Cln3 [cytosol]: level 1 if S_19 = 1 and not (S_11 = 1); otherwise 0
   inputs: Yhp1 [cytosol] (inhibits), Size [extracellular] (activates)
   Cell size activates Cln3, while Yhp1 deactivates Cln3 and is dominant over the activity of Cln3 [1,2].
- Whi5 [cytosol]: level 1 if not (S_1 = 1 and S_9 = 1 or S_13 = 1 and S_9 = 1) or not (S_9 = 1 or S_13 = 1 or S_1 = 1); otherwise 0
   inputs: Start [extracellular] (regulates), Cln3 [cytosol] (inhibits), Cln2 [cytosol] (inhibits)
   START is a postive regulator of Whi5. Cln3 and Cln2 are both negative regulators of Whi5 and is dominant over START [1].
- Swe1 [cytosol]: level 1 if not (S_5 = 1) or not (S_5 = 1); otherwise 0
   inputs: BuddingCP [extracellular] (inhibits)
   Budding CP inhibits Swe1 [1,2,3,4].
- SFF [cytosol]: level 1 if S_4 = 1; otherwise 0
   inputs: Clb2 [cytosol] (activates)
- SMBF [cytosol]: level 1 if not (S_4 = 1 or S_14 = 1) or not (S_14 = 1 or S_4 = 1); otherwise 0
   inputs: Whi5 [cytosol] (inhibits), Clb2 [cytosol] (inhibits)
   Whi5, Clb2 and Yhp1 are each independent deactivators of SMBF. In the absence of inhibitors, SMBF is active [1].
- Cdh1 [cytosol]: level 1 if S_12 = 1 or not (S_6 = 1 or S_12 = 1 or S_4 = 1 or S_1 = 1); otherwise 0
   inputs: Clb5 [cytosol] (inhibits), Cdc14 [cytosol] (activates), Clb2 [cytosol] (inhibits), Cln2 [cytosol] (inhibits)
   Cdc14 activates Cdh1 while Clb2, Clb5 and Cln2 all deactivate Cdh1. The activity of Cdc14 is dominant over all negative regulators [1].